Organism: Alteromonadales bacterium TW-7
Source: RegPrecise 3
Regulator type: Transcription factor
Regulation mode: repressor (activator)
Size: 29 genes in 16 operons
Method: comparative genomics reconstruction; positions are relative to the first gene's start codon

Regulated operons:
Operon ATW7_04502
  Site: AAATGATAATTGTTGCTATTT at -67 (score 5.3)
  ATW7_04502: Ferrichrome-iron receptor
Operon CPS_4762
  Site: TAATGACAATAGCTATCATCT at -257 (score 5)
  CPS_4762 (ATW7_11686): Ferric siderophore transport system, periplasmic binding protein TonB
Operon ATW7_00730-ATW7_00735-ATW7_00740
  Site: AAATAGAAATCATTACCATTA at -61 (score 5.1)
  ATW7_00730: Siderophore biosynthesis L-2,4-diaminobutyrate decarboxylase
  ATW7_00735: Siderophore biosynthesis protein, monooxygenase
  ATW7_00740: Siderophore related permease
Operon fecA
  Site: TAATAATATTGATTCGCATTC at -74 (score 4.9)
  fecA (ATW7_03447): TonB-dependent receptor; Outer membrane receptor for ferrienterochelin and colicins
Operon ATW7_00890-pepSY-ATW7_00900
  Site: AAATGAGAATCACTATCTTTT at -87 (score 5.2)
  ATW7_00890: iron uptake protein
  pepSY (ATW7_00895): iron-regulated membrane protein
  ATW7_00900: iron uptake protein
Operon COG4774
  Sites: TTTTGCAAATAATAATCATTA at -59 (score 4.6); AAATAATAATCATTACCATTA at -53 (score 5.6); AAATGCGAATGGTTATCATAA at -20 (score 5.4)
  COG4774 (ATW7_00380): Outer membrane receptor for monomeric catechols, TonB-dependent
Operon ATW7_05436
  Site: AAATAATAACAACTATTAATA at -89 (score 4.8)
  ATW7_05436: putative orphan protein; putative conserved domain
Operon PF11449
  Site: AAATGATATTGATTATCATTT at -68 (score 6.2)
  PF11449 (ATW7_13233): Predicted manganese transporter, 11 TMS
Operon ATW7_16530-fumC
  Site: TAATGATAACTATTATCATTA at -116 (score 6)
  ATW7_16530: hypothetical protein
  fumC (ATW7_16525): Fumarate hydratase class II (EC 4.2.1.2)
Operon pepSY
  Site: AAATAACAATTGATATCATTT at -51 (score 5.4)
  pepSY (ATW7_15829): putative iron-regulated membrane protein
Operon Patl_1142
  Site: TAATGATAGTCGTTATCATTT at -54 (score 5.5)
  Patl_1142 (ATW7_09161): TonB-dependent siderophore receptor
Operon bfd
  Site: TATTGATAACTATTACTATTT at -66 (score 5.2)
  bfd (ATW7_02487): Bacterioferritin-associated ferredoxin
Operon CPS_4959
  Site: AAATGATATTTATTTTTATTA at -67 (score 5.7)
  CPS_4959 (ATW7_15529): Ferrichrome-iron receptor
Operon CPS_1855-CPS_1856-ATW7_15889
  Site: TAATGCAAATCATTATCATGT at -48 (score 5.3)
  CPS_1855 (ATW7_15879): conserved protein of unknown function; putative membrane-associated protein
  CPS_1856 (ATW7_15884): putative exported protein
  ATW7_15889: Uncharacterized metal-binding protein
Operon ATW7_13138-fbpA-fbpB-fbpC
  Site: ATATGATAATGTCTATCATTT at -48 (score 5)
  ATW7_13138: putative orphan protein
  fbpA (ATW7_13143): Ferric iron ABC transporter, iron-binding protein
  fbpB (ATW7_13148): Ferric iron ABC transporter, permease protein
  fbpC (ATW7_13153): Ferric iron ABC transporter, ATP-binding protein
Operon fbpA-fbpB-fbpC-yfeK
  Site: TATTGATAATAATTACTATTT at -31 (score 5.4)
  fbpA (ATW7_12358): Ferric iron ABC transporter, iron-binding protein
  fbpB (ATW7_12353): Ferric iron ABC transporter, permease protein
  fbpC (ATW7_12348): Ferric iron ABC transporter, ATP-binding protein
  yfeK (ATW7_12343): Predicted iron-dependent peroxidase, Dyp-type family

Regulon: Fur regulon
Biological process: Iron homeostasis
Effector: Iron ion, (Fe2+)
Regulator family: FUR
Regulator locus tag: ATW7_13293
Regulog: Fur - Alteromonadales
